Elongation factor P-like protein (yeiP, b2171, UniProt P0A6N8)

Organism: Escherichia coli K-12 MG1655
General function: peptide biosynthetic process

Gene Ontology:
Function: cytoplasm; peptide biosynthetic process; translation elongation factor activity